Organism: Homo sapiens
Source: UniProt location, location

Members (2032):
- 2, A1BG, A2M, A2ML1, A8MTW9, A8MUN3, AADACL2, ABCB6, ABHD15, ABHD18, ABI3BP, ABO, ACAN, ACE2, ACHE, ACP3, ACP7, ACRBP, ADA2, ADAM12, ADAM23, ADAM28, ADAM9, ADAMDEC1, ADAMTS1, ADAMTS10, ADAMTS12, ADAMTS13, ADAMTS14, ADAMTS15, ADAMTS16, ADAMTS17, ADAMTS18, ADAMTS19, ADAMTS2, ADAMTS20, ADAMTS3, ADAMTS4, ADAMTS5, ADAMTS6, ADAMTS7, ADAMTS8, ADAMTS9, ADAMTSL1, ADAMTSL2, ADAMTSL3, ADAMTSL4, ADAMTSL5, ADCYAP1, ADGRB1
- ADGRB2, ADGRE3, ADGRE4P, ADGRE5, ADGRF1, ADIPOQ, ADISSP, ADM, ADM2, ADM5, ADPGK, AEBP1, AFM, AFP, AGGF1, AGR2, AGRN, AGRP, AGT, AHSG, AIMP1, AKR1B10, ALB, ALKAL1, ALKAL2, AMBN, AMBP, AMELX, AMELY, AMH, AMN, AMTN, AMY1A, AMY1B, AMY1C, AMY2A, AMY2B, ANG, ANGPT1, ANGPT2, ANGPT4, ANGPTL1, ANGPTL2, ANGPTL3, ANGPTL4, ANGPTL5, ANGPTL6, ANGPTL7, ANGPTL8, ANOS1
- ANXA1, ANXA2, ANXA2P2, AOAH, AOC1, APCS, APELA, APLN, APOA1, APOA2, APOA4, APOA5, APOB, APOC1, APOC2, APOC3, APOC4, APOD, APOE, APOF, APOH, APOL1, APOL4, APOM, APOO, ARSF, ARSI, ARSJ, ARSK, ART5, ARTN, ASAH1, ASAH2, ASGR1, ASIP, ASPN, ATRN, AVP, AZGP1, B2M, B3GAT1, B4GALT4, BAG6, BAGE, BAGE2, BAGE3, BAGE4, BAGE5, BCAN, BCHE
- BDNF, BGLAP, BGN, BMP1, BMP10, BMP15, BMP2, BMP3, BMP4, BMP5, BMP6, BMP7, BMP8A, BMP8B, BMPER, BPI, BPIFA1, BPIFA2, BPIFA3, BPIFA4P, BPIFB1, BPIFB2, BPIFB3, BPIFB4, BPIFB6, BPIFC, BRINP2, BRINP3, BSPH1, BTBD17, BTC, BTD, BTN1A1, C14orf93, C15orf61, C16orf89, C17orf67, C17orf99, C1QA, C1QB, C1QBP, C1QC, C1QL1, C1QL2, C1QL3, C1QL4, C1QTNF1, C1QTNF12, C1QTNF2, C1QTNF3
- C1QTNF4, C1QTNF5, C1QTNF6, C1QTNF7, C1QTNF8, C1QTNF9, C1QTNF9B, C1R, C1RL, C1S, C1orf54, C2, C2orf66, C3, C3orf33, C4A, C4B, C4BPA, C4BPB, C5, C5orf46, C6, C6orf120, C6orf15, C7, C8A, C8B, C8G, C9, C9orf72, CA11, CA6, CALCA, CALCB, CALR, CALU, CAMP, CARTPT, CASP4, CASP7, CBLIF, CBLN1, CBLN2, CBLN3, CBLN4, CCBE1, CCDC126, CCDC134, CCDC3, CCDC80
- CCER2, CCK, CCL1, CCL11, CCL13, CCL14, CCL15, CCL16, CCL17, CCL18, CCL19, CCL2, CCL20, CCL21, CCL22, CCL23, CCL24, CCL25, CCL26, CCL27, CCL28, CCL3, CCL3L1, CCL4, CCL4L1, CCL5, CCL7, CCL8, CCN1, CCN2, CCN3, CCN4, CCN5, CCN6, CD14, CD163, CD163L1, CD164, CD177, CD200R1, CD209, CD300H, CD300LD-AS1, CD40, CD44, CD48, CD55, CD59, CD5L, CD63
- CD74, CD9, CD99L2, CDNF, CDSN, CEACAM16, CECR9, CEL, CELA1, CELA2A, CELA2B, CELF2-AS1, CEMIP, CER1, CES1P1, CES4A, CES5A, CETP, CFB, CFC1, CFC1B, CFD, CFH, CFHR1, CFHR2, CFHR3, CFHR4, CFHR5, CFI, CFP, CGA, CGB1, CGB2, CGB7, CGB8, CGREF1, CHAD, CHADL, CHGA, CHGB, CHI3L1, CHI3L2, CHIA, CHID1, CHIT1, CHLSN, CHRD, CHRDL1, CHRDL2, CHST9
- CHSY1, CILP, CILP2, CIROZ, CKLF, CLCA1, CLCA4, CLCF1, CLEC11A, CLEC18A, CLEC18B, CLEC18C, CLEC19A, CLEC3A, CLEC3B, CLEC4M, CLIC3, CLPS, CLPSL1, CLPSL2, CLU, CLUL1, CMA1, CNDP1, CNMD, CNPY4, CNTN4, CNTNAP3, COCH, COL10A1, COL11A1, COL11A2, COL12A1, COL14A1, COL15A1, COL16A1, COL18A1, COL19A1, COL1A1, COL1A2, COL20A1, COL21A1, COL22A1, COL24A1, COL26A1, COL27A1, COL28A1, COL2A1, COL3A1, COL4A1
- COL4A2, COL4A3, COL4A4, COL4A5, COL4A6, COL5A1, COL5A2, COL5A3, COL6A1, COL6A2, COL6A3, COL6A5, COL6A6, COL7A1, COL8A1, COL8A2, COL9A1, COL9A2, COL9A3, COLEC10, COLEC11, COMP, CORT, CP, CPA1, CPA2, CPA4, CPA5, CPA6, CPAMD8, CPB1, CPB2, CPE, CPN1, CPN2, CPQ, CPXM1, CPXM2, CPZ, CR1L, CRB1, CREG1, CREG2, CRH, CRHBP, CRIM1, CRIPTO, CRISP2, CRISP3, CRISPLD1
- CRISPLD2, CRLF1, CRLF2, CRP, CRTAC1, CRTAP, CRYAB, CSF1, CSF2, CSF2RA, CSF3, CSF3R, CSH1, CSH2, CSHL1, CSN1S1, CSN2, CSN3, CSPG5, CST1, CST11, CST2, CST3, CST4, CST5, CST6, CST7, CST8, CST9, CST9L, CST9LP1, CSTL1, CTF1, CTHRC1, CTRB1, CTRB2, CTSB, CTSD, CTSG, CTSK, CTSL, CTSS, CX3CL1, CXCL1, CXCL10, CXCL11, CXCL12, CXCL13, CXCL14, CXCL16
- CXCL17, CXCL2, CXCL3, CXCL5, CXCL6, CXCL8, CXCL9, CYB5D2, CYTL1, DAG1, DAND5, DAO, DBH, DCD, DCN, DDR1, DEFA1B, DEFA3, DEFA4, DEFA5, DEFA6, DEFB1, DEFB103B, DEFB104A, DEFB105A, DEFB106B, DEFB107B, DEFB108A, DEFB108B, DEFB109B, DEFB109C, DEFB109D, DEFB110, DEFB112, DEFB113, DEFB114, DEFB115, DEFB116, DEFB118, DEFB119, DEFB121, DEFB123, DEFB124, DEFB125, DEFB126, DEFB127, DEFB128, DEFB129, DEFB130A, DEFB130B
- DEFB131A, DEFB131B, DEFB132, DEFB133, DEFB134, DEFB135, DEFB136, DEFB4A, DHH, DHRS11, DHRS13, DHRS4L2, DHRSX, DIPK2A, DIPK2B, DKK1, DKK2, DKK3, DKK4, DKKL1, DMBT1, DMKN, DMP1, DNASE1, DNASE1L2, DNASE1L3, DPP4, DPP7, DPT, DRAXIN, DSCAM, DSPP, EBI3, ECM1, ECM2, ECRG4, EDDM13, EDDM3A, EDDM3B, EDIL3, EDN1, EDN2, EDN3, EFEMP1, EFEMP2, EFNA4, EGFL6, EGFL7, EGFL8, EGFLAM
- ELN, ELSPBP1, EMC10, EMID1, EMILIN1, EMILIN2, EMILIN3, ENAM, ENDOD1, ENDOU, ENHO, ENOX1, ENOX2, ENPP2, ENPP3, ENPP5, ENTPD5, ENTPD6, EPCIP, EPDR1, EPGN, EPHA10, EPHA3, EPHB6, EPO, EPOR, EPPIN, EPYC, ERBB3, EREG, ERFE, ERO1A, ERVH48-1, ESM1, EXOC3-AS1, EXT2, EXTL2, EYS, F10, F11, F12, F13A1, F13B, F2, F3, F5, F7, F8, F9, FABP5
- FAM180A, FAM180B, FAM20A, FAM20C, FAM237A, FAM237B, FAM24A, FAM24B, FAM3A, FAM3B, FAM3C, FAM3D, FAS, FBLN1, FBLN2, FBLN5, FBLN7, FBN1, FBN2, FBN3, FBXO45, FCAR, FCER2, FCGBP, FCGR3A, FCGR3B, FCN1, FCN2, FCN3, FDCSP, FETUB, FGA, FGB, FGF1, FGF10, FGF16, FGF17, FGF18, FGF19, FGF2, FGF20, FGF21, FGF22, FGF23, FGF3, FGF4, FGF5, FGF6, FGF7, FGF8
- FGF9, FGFBP1, FGFBP2, FGFBP3, FGG, FGL1, FGL2, FIBIN, FJX1, FKRP, FLRT1, FLRT2, FLRT3, FLT3LG, FMOD, FN1, FNDC1, FNDC4, FNDC7, FOLR1, FOLR2, FOLR3, FREM1, FREM3, FRZB, FSHB, FST, FSTL1, FSTL3, FSTL4, FSTL5, FUCA2, FURIN, FUT6, GAL, GALNT1, GALNT2, GALP, GARS1, GAS6, GASK1A, GAST, GATD1, GBP1, GC, GCG, GDF1, GDF10, GDF11, GDF15
- GDF2, GDF3, GDF5, GDF6, GDF7, GDF9, GDNF, GFER, GFOD1, GFOD2, GFRA4, GGH, GH1, GH2, GHRH, GHRL, GIP, GKN1, GKN2, GKN3P, GLB1L, GLB1L2, GLIPR1L1, GLT1D1, GNAS, GNLY, GNPTG, GNRH1, GNRH2, GP2, GPC2, GPC4, GPC5, GPC6, GPHA2, GPHB5, GPI, GPLD1, GPR15LG, GPX3, GPX5, GPX6, GPX7, GREM1, GREM2, GRN, GRP, GSN, GUCA2A, GUCA2B
- GZMA, GZMB, GZMK, GZMM, HABP2, HAMP, HAPLN1, HAPLN2, HAPLN3, HAPLN4, HBEGF, HCG22, HDGF, HEG1, HGFAC, HHIP, HHIPL1, HHIPL2, HHLA1, HILPDA, HLA-G, HMCN1, HMCN2, HMGB1, HMGB2, HMSD, HNRNPA2B1, HP, HPR, HPSE, HPSE2, HPX, HRG, HSD11B1L, HSP90AB1, HSPA1A, HSPB6, HSPG2, HTN1, HTN3, HTRA1, HTRA3, HTRA4, HYAL1, HYAL3, IAPP, IBSP, ICAM4, ICOS, IDE
- IFI30, IFI35, IFNA10, IFNA13, IFNA14, IFNA16, IFNA17, IFNA2, IFNA21, IFNA4, IFNA5, IFNA6, IFNA7, IFNA8, IFNAR2, IFNB1, IFNE, IFNG, IFNK, IFNL1, IFNL2, IFNL3, IFNL4, IFNW1, IGF1, IGF2, IGFALS, IGFBP1, IGFBP2, IGFBP3, IGFBP4, IGFBP5, IGFBP6, IGFBP7, IGFBPL1, IGFL1, IGFL2, IGFL3, IGFL4, IGHA1, IGHA2, IGHD, IGHD1-1, IGHE, IGHG1, IGHG2, IGHG3, IGHG4, IGHJ1, IGHM
- IGHV1-18, IGHV1-2, IGHV1-24, IGHV1-3, IGHV1-38-4, IGHV1-45, IGHV1-46, IGHV1-58, IGHV1-69, IGHV1-69-2, IGHV1-69D, IGHV1-8, IGHV2-26, IGHV2-5, IGHV2-70, IGHV2-70D, IGHV3-11, IGHV3-13, IGHV3-15, IGHV3-16, IGHV3-20, IGHV3-21, IGHV3-23, IGHV3-30, IGHV3-30-3, IGHV3-30-5, IGHV3-33, IGHV3-35, IGHV3-38, IGHV3-38-3, IGHV3-43, IGHV3-43D, IGHV3-48, IGHV3-49, IGHV3-53, IGHV3-64, IGHV3-64D, IGHV3-66, IGHV3-7, IGHV3-72, IGHV3-73, IGHV3-74, IGHV3-9, IGHV4-28, IGHV4-30-2, IGHV4-30-4, IGHV4-31, IGHV4-34, IGHV4-38-2, IGHV4-39
- IGHV4-4, IGHV4-59, IGHV4-61, IGHV5-10-1, IGHV5-51, IGHV6-1, IGHV7-4-1, IGHV7-81, IGHV8-51-1, IGIP, IGKC, IGKJ1, IGKV1-12, IGKV1-13, IGKV1-16, IGKV1-17, IGKV1-27, IGKV1-33, IGKV1-37, IGKV1-39, IGKV1-5, IGKV1-6, IGKV1-8, IGKV1-9, IGKV1D-12, IGKV1D-13, IGKV1D-16, IGKV1D-17, IGKV1D-33, IGKV1D-37, IGKV1D-39, IGKV1D-42, IGKV1D-43, IGKV1D-8, IGKV2-24, IGKV2-28, IGKV2-29, IGKV2-30, IGKV2-40, IGKV2D-24, IGKV2D-26, IGKV2D-28, IGKV2D-29, IGKV2D-30, IGKV2D-40, IGKV3-11, IGKV3-15, IGKV3-20, IGKV3-7, IGKV3D-11
- IGKV3D-15, IGKV3D-20, IGKV3D-7, IGKV4-1, IGKV5-2, IGKV6-21, IGKV6D-21, IGKV6D-41, IGLC1, IGLC2, IGLC3, IGLC6, IGLC7, IGLJ1, IGLL1, IGLL5, IGLON5, IGLV1-36, IGLV1-40, IGLV1-44, IGLV1-47, IGLV1-50, IGLV1-51, IGLV10-54, IGLV11-55, IGLV2-11, IGLV2-14, IGLV2-18, IGLV2-23, IGLV2-33, IGLV2-8, IGLV3-1, IGLV3-10, IGLV3-12, IGLV3-16, IGLV3-19, IGLV3-21, IGLV3-22, IGLV3-25, IGLV3-27, IGLV3-32, IGLV3-9, IGLV4-3, IGLV4-60, IGLV4-69, IGLV5-37, IGLV5-39, IGLV5-45, IGLV5-48, IGLV5-52
- IGLV6-57, IGLV7-43, IGLV7-46, IGLV8-61, IGLV9-49, IGSF1, IGSF10, IL10, IL11, IL11RA, IL12A, IL12B, IL13, IL15, IL16, IL17A, IL17B, IL17C, IL17D, IL17F, IL17RA, IL17RB, IL17RE, IL17REL, IL18, IL18BP, IL19, IL1A, IL1B, IL1F10, IL1R1, IL1R2, IL1RAP, IL1RL1, IL1RN, IL2, IL20, IL21, IL22, IL22RA2, IL23A, IL24, IL25, IL26, IL27, IL3, IL31, IL32, IL33, IL34
- IL36A, IL36B, IL36G, IL36RN, IL37, IL4, IL4I1, IL4R, IL5, IL6, IL6R, IL6ST, IL7, IL7R, IL9, IL9R, IMPG1, IMPG2, INHA, INHBA, INHBB, INHBC, INHBE, INS, INSL3, INSL4, INSL5, INSL6, IRX2-DT, ISG15, ISLR, ISM1, ISM2, ITFG1, ITGBL1, ITIH1, ITIH2, ITIH3, ITIH4, ITIH5, ITIH6, ITLN1, ITLN2, IZUMO4, JCHAIN, KARS1, KAZALD1, KCNJ5-AS1, KCP, KERA
- KIR3DX1, KIRREL3, KISS1, KITLG, KLK10, KLK11, KLK12, KLK13, KLK14, KLK15, KLK3, KLK4, KLK5, KLK6, KLK7, KLK8, KLK9, KLKB1, KNG1, KRT10, KRTDAP, LACRT, LAD1, LAG3, LAIR2, LALBA, LAMA1, LAMA2, LAMA3, LAMA4, LAMA5, LAMB1, LAMB2, LAMB3, LAMB4, LAMC1, LAMC2, LAMC3, LAS2, LBP, LCAT, LCN1, LCN10, LCN12, LCN15, LCN1P1, LCN2, LCN6, LCN8, LCN9
- LEAP2, LECT2, LEFTY1, LEFTY2, LEG1, LEP, LEPR, LGALS1, LGALS3, LGALS3BP, LGALS7B, LGALS9, LGI1, LGI2, LGI3, LGI4, LHB, LIF, LIFR, LILRA2, LILRA3, LILRA5, LILRB1, LINC00305, LINC03122, LIPC, LIPF, LIPG, LIPH, LIPI, LIPK, LIPM, LIPN, LLCFC1, LOX, LOXL1, LOXL2, LOXL3, LOXL4, LPAL2, LPL, LPO, LRG1, LRP8, LRRC17, LTA, LTBP1, LTBP2, LTBP3, LTBP4
- LTF, LUM, LUZP2, LY6G5B, LY6G5C, LY6K, LY86, LY96, LYG1, LYG2, LYPD6, LYPD8, LYZ, LYZL1, LYZL2, LYZL4, LYZL6, MAMDC2, MAN2B2, MANF, MAPT, MASP1, MASP2, MATN1, MATN2, MATN3, MATN4, MBL2, MDK, MEGF6, MENT, MEP1B, MEPE, MET, METRN, METRNL, METTL24, MFAP2, MFAP4, MFAP5, MFGE8, MGP, MIA, MIF, MINPP1, MLN, MMEL1, MMP1, MMP10, MMP11
- MMP12, MMP13, MMP17, MMP19, MMP2, MMP20, MMP21, MMP25, MMP26, MMP28, MMP3, MMP7, MMP8, MMP9, MMRN1, MMRN2, MSLN, MSMB, MSMP, MST1, MST1L, MSTN, MT-RNR1, MT-RNR2, MTRNR2L1, MTRNR2L10, MTRNR2L11, MTRNR2L12, MTRNR2L13, MTRNR2L2, MTRNR2L3, MTRNR2L4, MTRNR2L5, MTRNR2L6, MTRNR2L7, MTRNR2L8, MTRNR2L9, MUC13, MUC15, MUC16, MUC17, MUC19, MUC2, MUC20, MUC3A, MUC5AC, MUC5B, MUC6, MUC7, MUCL1
- MUSTN1, MXRA5, MYDGF, MYOC, MZB1, NAMPT, NAPSA, NAXE, NBL1, NCAM1, NCAN, NDFIP1, NDNF, NDP, NELL1, NELL2, NENF, NGF, NGRN, NHLRC3, NICOL1, NID1, NID2, NINJ1, NLRP3, NMB, NMI, NMS, NMU, NODAL, NOG, NOTCH2NLA, NOTCH2NLB, NOTCH2NLC, NOTUM, NPB, NPC2, NPFF, NPIPB15, NPIPB7, NPNT, NPPA, NPPB, NPPC, NPS, NPTX1, NPTX2, NPVF, NPW, NPY
- NRCAM, NRP1, NRP2, NRTN, NSUN2, NTF3, NTF4, NTN1, NTN3, NTN4, NTN5, NTS, NUCB1, NUCB2, NXPE1, NXPE3, NXPE4, NXPH1, NXPH2, NXPH3, NXPH4, NYX, OAS1, OBP2A, OBP2B, OC90, ODAM, ODAPH, OGN, OLFM1, OLFM2, OLFM3, OLFM4, OLFML1, OLFML2A, OLFML2B, OLFML3, OLR1, OMD, OOSP1, OOSP2, OOSP3, OOSP4A, OOSP4B, OPRPN, OPTC, ORM1, ORM2, OSCAR, OSM
- OSTN, OTOA, OTOG, OTOGL, OTOL1, OTOR, OTOS, OVCH1, OVCH2, OVOS1, OXT, P0DOX2, P0DOX3, P0DOX4, P0DOX5, P0DOX6, P0DOX7, P0DOX8, P3H1, PAEP, PAMR1, PAPLN, PAPPA, PAPPA2, PATE1, PATE2, PATE3, PATE4, PCDHA1, PCDHA10, PCDHA6, PCOLCE, PCOLCE2, PCSK1N, PCSK2, PCSK5, PCSK6, PCSK9, PCYOX1L, PDCD1LG2, PDCD6IP, PDGFA, PDGFB, PDGFC, PDGFD, PDGFRL, PDYN, PDZD11, PEBP4, PENK
- PF4, PF4V1, PGA3, PGA4, PGA5, PGC, PGF, PGLYRP1, PGLYRP2, PGLYRP3, PGLYRP4, PGRMC1, PGRMC2, PI15, PI16, PI3, PIBF1, PIGR, PILRA, PINLYP, PIP, PKD1, PKD1L1-AS1, PKD2, PKDCC, PKHD1, PLA1A, PLA2G10, PLA2G12A, PLA2G12B, PLA2G15, PLA2G1B, PLA2G2A, PLA2G2C, PLA2G2D, PLA2G2E, PLA2G2F, PLA2G3, PLA2G5, PLA2G7, PLA2R1, PLAC1, PLAC9, PLAT, PLAU, PLG, PLGLA, PLGLB1, PLOD3, PLTP
- PLXDC1, PLXNB1, PM20D1, PMCH, PMEL, PNLIP, PNLIPRP1, PNLIPRP2, PNLIPRP3, PNOC, PODN, PODNL1, POLGARF, POMC, PON1, PON3, POSTN, PPBP, PPIA, PPT1, PPY, PRADC1, PRAP1, PRB1, PRB2, PRB3, PRB4, PRELP, PRF1, PRG2, PRG4, PRH2, PRL, PRLH, PRLR, PRNT, PROC, PROK1, PROK2, PROS1, PROZ, PRR27, PRR4, PRSS1, PRSS12, PRSS2, PRSS22, PRSS23, PRSS27, PRSS29P
- PRSS3, PRSS33, PRSS35, PRSS36, PRSS37, PRSS38, PRSS3P2, PRSS47P, PRSS48, PRSS51, PRSS53, PRSS54, PRSS57, PRSS58, PRSS8, PRTN3, PRXL2A, PSAP, PSAPL1, PSG1, PSG11, PSG2, PSG3, PSG4, PSG5, PSG6, PSG7, PSG8, PSG9, PSORS1C2, PSPN, PTGDS, PTH, PTH2, PTHLH, PTN, PTPRR, PTPRZ1, PTX3, PTX4, PVR, PXDN, PXDNL, PYY, PYY2, PYY3, PZP, Q6UXQ8, Q6UXR6, Q6UXU0
- Q6UXV3, Q6UY13, Q6ZRU5, Q71RG6, Q9P1C3, QPCT, QRFP, QSOX1, QSOX2, R3HDML, RAET1E, RARRES1, RARRES2, RBAKDN, RBP3, RBP4, REG1A, REG1B, REG3A, REG3G, REG4, RELN, REN, RETN, RETNLB, RLN1, RLN2, RLN3, RNASE1, RNASE10, RNASE11, RNASE12, RNASE13, RNASE3, RNASE4, RNASE6, RNASE7, RNASE8, RNASE9, RNASET2, RNLS, RNPEP, RPTN, RS1, RSPO1, RSPO2, RSPO3, RSPO4, RSPRY1, RTBDN
- S100A12, S100A13, S100A4, S100A7, S100A8, S100A9, S100B, SAA1, SAA2, SAA4, SAMD1, SBSN, SBSPON, SCG2, SCG3, SCG5, SCGB1A1, SCGB1C1, SCGB1C2, SCGB1D1, SCGB1D2, SCGB1D4, SCGB2A1, SCGB2A2, SCGB2B2, SCGB3A1, SCGB3A2, SCGN, SCPEP1, SCPPPQ1, SCRG1, SCT, SCUBE1, SCUBE2, SCUBE3, SDC1, SDC4, SDCBP, SDF2, SECTM1, SELENOP, SEMA3A, SEMA3B, SEMA3C, SEMA3D, SEMA3E, SEMA3F, SEMA3G, SEMG1, SEMG2
- SERPINA1, SERPINA10, SERPINA11, SERPINA12, SERPINA13P, SERPINA3, SERPINA4, SERPINA5, SERPINA6, SERPINA7, SERPINA9, SERPINB1, SERPINB2, SERPINB5, SERPINC1, SERPINE1, SERPINE2, SERPINE3, SERPINF1, SERPINF2, SERPING1, SERPINI1, SERPINI2, SFN, SFRP1, SFRP2, SFRP4, SFRP5, SFTA2, SFTA3, SFTPA1, SFTPA2, SFTPB, SFTPC, SFTPD, SHBG, SHH, SIGLEC1, SIGLEC10, SIGLEC6, SIRPD, SLIT1, SLIT2, SLIT3, SLITRK1, SLPI, SLURP1, SLURP2, SMIM20, SMOC1
- SMOC2, SMPD1, SMPDL3A, SMPDL3B, SMR3A, SMR3B, SNCA, SNED1, SNORC, SOD3, SORL1, SOST, SOSTDC1, SPACA5B, SPACA7, SPAG11A, SPAG11B, SPARC, SPARCL1, SPATA20, SPATA6, SPINK1, SPINK13, SPINK14, SPINK2, SPINK4, SPINK5, SPINK6, SPINK7, SPINK8, SPINK9, SPINT1, SPINT3, SPINT4, SPOCK1, SPOCK2, SPOCK3, SPON1, SPON2, SPP1, SPP2, SPRR2A, SPX, SRGN, SRPX2, SSBP3-AS1, SSC4D, SSC5D, SSPOP, SST
- ST3GAL1, ST3GAL2, ST3GAL3, ST3GAL4, ST6GAL1, ST8SIA2, ST8SIA4, STATH, STC1, STC2, STRCP1, SULF1, SULF2, SUSD4, SVBP, SVEP1, TAC1, TAC3, TAC4, TAFA1, TAFA3, TAFA4, TAFA5, TCN1, TCN2, TCTN1, TECTA, TECTB, TEK, TEX101, TF, TFF1, TFF2, TFF3, TFPI, TFPI2, TG, TGFA, TGFB1, TGFB2, TGFB3, TGFBI, TGFBR2, TGFBR3, TGM2, THBS1, THBS4, THEM6, THNSL2, THPO
- THSD4, TIMD4, TIMP1, TIMP2, TIMP3, TIMP4, TINAG, TINAGL1, TLL1, TLL2, TMEFF2, TMEM119, TMEM25, TMEM98, TMPRSS11E, TMPRSS13, TMPRSS2, TMPRSS4, TMX1, TNC, TNF, TNFAIP6, TNFRSF11B, TNFRSF18, TNFRSF1A, TNFRSF1B, TNFRSF25, TNFRSF6B, TNFSF10, TNFSF13, TNN, TNR, TNXB, TOR2A, TPSAB1, TPSB2, TPSD1, TREM2, TREML4, TRH, TSHB, TSKU, TSLP, TSPEAR, TTR, TUB, TUFT1, TULP1, TULP2, TULP3
- TWSG1, TXN, TXNDC16, UCMA, UCN, UCN2, UCN3, ULBP2, UTS2, UTS2B, VASH1, VASH2, VASN, VCAM1, VCAN, VEGFB, VEGFC, VEGFD, VGF, VIP, VIT, VMO1, VSTM1, VSTM2A, VSTM4, VTN, VWA1, VWA2, VWA3A, VWA5B1, VWA7, VWC2, VWC2L, VWCE, VWDE, VWF, WFDC1, WFDC10A, WFDC10B, WFDC11, WFDC12, WFDC13, WFDC2, WFDC3, WFDC5, WFDC6, WFDC8, WFDC9, WFIKKN1, WFIKKN2
- WIF1, WNT1, WNT10A, WNT10B, WNT11, WNT16, WNT2, WNT2B, WNT3, WNT3A, WNT4, WNT5A, WNT5B, WNT6, WNT7A, WNT7B, WNT8A, WNT8B, WNT9A, WNT9B, XCL1, XCL2, XDH, XYLT1, XYLT2, YBX1, ZBED3, ZG16, ZG16B, ZNF22-AS1, ZPBP, ZPBP2

Category: Secreted